MNXR166430: (-)-trans-carveol dehydrogenase

Reaction: NADH (MNXM10) + (S)-carvone (MNXM1370993) + H(+) (MNXM1) = (1S,5S)-carveol (MNXM4886) + NAD(+) (MNXM8)
Mass and charge balanced.
Compounds:
- NADH (MNXM10; chebi:57945), C21H27N7O14P2, charge -2, SMILES NC(=O)C1=CN([C@@H]2O[C@H](COP(=O)([O-])OP(=O)([O-])OC[C@H]3O[C@@H](N4C=NC5=C4N=CN=C5N)[C@H](O)[C@@H]3O)[C@@H](O)[C@H]2O)C=CC1
- (S)-carvone (MNXM1370993; chebi:15399), C10H14O, charge 0, SMILES C=C(C)[C@H]1CC=C(C)C(=O)C1
- H(+) (MNXM1; mnx:PROTON), H, charge 1, SMILES [H+]
- (1S,5S)-carveol (MNXM4886; chebi:232), C10H16O, charge 0, SMILES C=C(C)[C@H]1CC=C(C)[C@@H](O)C1
- NAD(+) (MNXM8; chebi:57540), C21H26N7O14P2, charge -1, SMILES NC(=O)C1=CC=C[N+]([C@@H]2O[C@H](COP(=O)([O-])OP(=O)([O-])OC[C@H]3O[C@@H](N4C=NC5=C4N=CN=C5N)[C@H](O)[C@@H]3O)[C@@H](O)[C@H]2O)=C1
EC numbers: 1.1.1.n4 ((-)-trans-carveol dehydrogenase)

The same reaction in each source database:
- Rhea 25848: (1S,5S)-carveol + NAD(+) = (S)-carvone + NADH + H(+)
